Relations of Homo sapiens FAM182B in Comparative Toxicogenomics Database, through Pathway Commons

FAM182B is affected by gold molecular entity [PMID 34973136]; hydralazine [PMID 17183730]; triclosan [PMID 30510588]; valproic acid [PMID 17183730, 29154799].